Olfr583 (MGI:MGI:3030417)
GO-CAM causal activity model. Organism: Mus musculus.

Annotated activities:
- Or51f1d acts causally upstream of or within sensory perception of smell [sequence alignment: PMID 14611657]
- Or51f1d acts causally upstream of or within G protein-coupled receptor signaling pathway [sequence alignment: PMID 14611657]
- Or51f1d has olfactory receptor activity [sequence alignment: PMID 14611657]
Other statements:
- Or51f1d (located in membrane) [sequence alignment: PMID 14611657]